# T-box protein 21
KEGG ortholog K10166
Symbol: TBX21

Pathways:
- Th1 and Th2 cell differentiation (map04658)
- Th17 cell differentiation (map04659)
- Inflammatory bowel disease (map05321)

Diseases:
- Asthma with nasal polyps and aspirin intolerance (H01191)
- Disorders of adaptive immunity (H02526)

Functional classification:
- KEGG Orthology (KO) > Brite Hierarchies > Protein families: genetic information processing > Transcription factors
- Transcription factors > Eukaryotic type > Other transcription factors > T-box

Genes in model organisms:
- Homo sapiens (human): TBX21
- Mus musculus (house mouse): Tbx21
- Rattus norvegicus (rat): Tbx21

References:
- Szabo SJ et al. A novel transcription factor, T-bet, directs Th1 lineage commitment. Cell 100:655-69 (2000) doi:10.1016/S0092-8674(00)80702-3
- Kovesdi D et al. T-bet is a new synergistic meeting point for the BCR and TLR9 signaling cascades. Eur J Immunol 44:887-93 (2014) doi:10.1002/eji.201343841
